Cyp2e1, cytochrome P450, family 2, subfamily e, polypeptide 1 (Rattus norvegicus)
============================================================

Lipid-related gene in the LIPID MAPS Proteome Database (LMP012468). Gene ID 25086. UniProt P05182.

Synonyms: Cyp2e;
Alternate names: cytochrome P450 2E1; P450-J; CYPIIE1; P450RLM6; cytochrome P450-J; cytochrome P450RLM6; 4-nitrophenol 2-hydroxylase; cytochrome P450, subfamily 2E, polypeptide 1; cytochrome P450 subfamily 2e1 (ethanol-inducible);
Map Location: 1q41-q42
EC Number: 1.14.13.-
Summary: facilitates hepatocyte sensitization to tumor necrosis factor-alpha (TNF-alpha)-mediated cell death; may play a role in xenobiotic metabolism [RGD, Feb 2006]
Catalytic Activity: 4-nitrophenol + NADPH + O(2) = 4-nitrocatechol + NADP(+) + H(2)O.
Cofactor: Name=heme; Xref=ChEBI:CHEBI:30413; Evidence= ;
Function: Metabolizes several precarcinogens, drugs, and solvents to reactive metabolites
Induction: By ethanol.
Similarity: Belongs to the cytochrome P450 family
Subcellular Location: Endoplasmic reticulum membrane; Peripheral membrane protein. Microsome membrane; Peripheral membrane protein.
KEGG pathways: Arachidonic acid metabolism; Chemical carcinogenesis; Drug metabolism - cytochrome P450; Linoleic acid metabolism; Metabolic pathways; Metabolism of xenobiotics by cytochrome P450; Non-alcoholic fatty liver disease (NAFLD); Steroid hormone biosynthesis
Reactome pathways: Biological oxidations; CYP2E1 reactions; Cytochrome P450 - arranged by substrate type; Metabolism; Phase 1 - Functionalization of compounds; Xenobiotics
GO function: FMN binding (IC); heme binding (ISS); iron ion binding (IEA); monooxygenase activity (TAS); oxidoreductase activity, acting on paired donors, with incorporation or reduction of molecular oxygen, NAD(P)H as one donor, and incorporation of one atom of oxygen (IEA); oxidoreductase activity, acting on paired donors, with incorporation or reduction of molecular oxygen, reduced flavin or flavoprotein as one donor, and incorporation of one atom of oxygen (IDA)
GO process: drug metabolic process (IEA); heterocycle metabolic process (IEA); monoterpenoid metabolic process (IEA); oxidation-reduction process (IDA); response to drug (IEP); response to ethanol (IEP); response to organonitrogen compound (IEP); response to ozone (IEP); steroid metabolic process (IEA); triglyceride metabolic process (IMP); xenobiotic metabolic process (IMP)
GO component: Golgi membrane (IDA); intracellular membrane-bounded organelle (IDA); intrinsic component of endoplasmic reticulum membrane (IDA); mitochondrion (IDA)
Domains: Cytochrome P450; Cytochrome P450, E-class, group I; Cytochrome P450, E-class, group I, CYP2E-like; Cytochrome P450, conserved site